MNXR101037: D-lactate dehydrogenase

Reaction: NADH + H(+) + pyruvate = (R)-lactate + NAD(+)
Mass and charge balanced.
EC numbers: 1.1.1; 1.1.1.27 (L-lactate dehydrogenase); 1.1.1.28 (D-lactate dehydrogenase)

The same reaction in each source database:
- BiGG LDH_D (D-lactate dehydrogenase): H+ + Nicotinamide adenine dinucleotide - reduced + Pyruvate = D-Lactate + Nicotinamide adenine dinucleotide
- BiGG LDHm (D-lactate dehydrogenase): H+ + Nicotinamide adenine dinucleotide - reduced + Pyruvate = D-Lactate + Nicotinamide adenine dinucleotide
- KEGG R00704 ((R)-lactate:NAD+ oxidoreductase): (R)-Lactate + NAD+ <=> Pyruvate + NADH + H+
- MetaCyc DLACTDEHYDROGNAD-RXN: (R)-lactate + NAD+ <=> pyruvate + NADH + H+
- Rhea 16369: (R)-lactate + NAD(+) = pyruvate + NADH + H(+)
- SABIO-RK 155: NAD+ + D-Lactate = Pyruvate + NADH + H+
- ModelSEED rxn00500 ((R)-Lactate:NAD+ oxidoreductase; (R)-lactate:NAD+ oxidoreductase; D-(-)-lactate dehydrogenase (NAD); D-lactate dehydrogenase; D-lactic acid dehydrogenase; D-lactic dehydrogenase; D-specific lactic dehydrogenase; R00704; d-lactate dehydrogenase, nad; lactic acid dehydrogenase): NAD + D-Lactate = NADH + Pyruvate + H+
- ModelSEED rxn34235 (D-lactate dehydrogenase; (R)-Lactate:NAD+ oxidoreductase; (R)-lactate:NAD+ oxidoreductase; D-(-)-lactate dehydrogenase (NAD); D-lactic acid dehydrogenase; D-lactic dehydrogenase; D-specific lactic dehydrogenase; R_LDHm; d-lactate dehydrogenase, nad; lactic acid dehydrogenase): NAD + D-Lactate = NADH + Pyruvate + H+
- VMH LDH_D: Nicotinamide adenine dinucleotide + D-lactate => h + Pyruvate + Nicotinamide adenine dinucleotide - reduced
